Outer Membrane Vesicles as Mediators of Plant–Bacterial Interactions
Outer Membrane Vesicles as Mediators of Plant–Bacterial Interactions. Małgorzata Rudnicka, et al. Front Microbiol. 2022;13:902181. PMC9198584, F1

Three theoretical pathways of plant–OMV interactions (Illustrator: Maraszewska Małgorzata). (1) OMVs enter plant cells after recognition of OMV-associated MAMPs by RLKs and RLPs (PRRs) and activate PTI. The binding of MAMPs to PRRs results in their dimerization. The intracellular domain of PRR dimers phosphorylates RBOHD, leading to ROS bursts and rapid Ca2+ ion-flux. An increase in Ca2+ concentration activates CDPK and MAPK and co-regulates the activity of RBOHD. Activation of MAPKs and CDPKs induces cascades of immune signaling by phosphorylation, resulting the activation of transcription factors (TFs) in the nucleus and regulating gene expression. (2) OMVs lyse and release the cargo due to the acidic environment of the plant apoplast. Hydrolases released from OMV disturb CWI. CWI is controlled by plasma membrane-localized receptor-like kinases THE1 and FER. FER acts as a cell surface regulator for ROP/RAC GTPases responsible for activating RBOHD, ROS burst, changes in cytosolic pH and Ca2+ concentration, and also CDPK and MAPK activity. (3) OMVs may enter into the plant cells by the clathrin-independent pathway through lipid rafts (A) or clathrin-dependent endocytosis (B). The latter route begins with invagination of clathrin-coated pits (CCPs) with simultaneous recruitment of conserved adaptor protein complex 2. Mature clathrin-coated vesicles (CCVs) detach from the plasma membrane and move into the cytosol with the involvement of the cytoskeleton. The last stage of endocytosis is the uncoating and release of CCV cargo to the cytoplasm or transporting the CCV to the early endosome, where the fate of CCV is determined. In both pathways, the OMV cargo, being recognized by cytoplasmic receptors NLR (nucleotide-binding, leucine-rich repeat receptor), may activate MAMP-induced defense components (RBOHD, ROS burst, MAPKs, and CDPKs) or changes in defense genes’ expression.

Possible Homo sapiens genes, matched automatically to the figure's text: FER
